Organism: Homo sapiens

Regulation collected from pathway and interaction resources:
- MYC (Myc proto-oncogene protein) activates [this gene product] [Lit-BM-17, SPIKE; PMID 17314511, 17353931, 20936779, 17093053]
- MYC (Myc proto-oncogene protein) represses transcription of [this gene product] [ENCODE-proximal, TFactS; PMID 11085504]
- Binding partners, no direction known: WIPI2 [SPIKE; PMID 20562859]

Intercellular roles and location: intracellular, transmembrane

Target: GCN1
Identifier: Q92616
Protein name: Stalled ribosome sensor GCN1